Eupatolitin (cpd17877) in ModelSEED biochemistry

formula C17H13O8, charge -1; SMILES COc1cc2oc(-c3ccc(O)c(O)c3)c(O)c(=O)c2c([O-])c1OC; InChIKey WYKWHSPRHPZRCR-UHFFFAOYSA-M

Synonyms: 2-(3,4-dihydroxyphenyl)-3,5-dihydroxy-6,7-dimethoxy-4H-chromen-4-one; 3,3',4',5-tetrahydroxy-6,7-dimethoxyflavone; eupatoletin

KEGG C17788; MetaCyc CPD-14910

Formed in:
- S-Adenosyl-L-methionine + Patuletin <=> S-Adenosyl-homocysteine + Eupatolitin (rxn44991)
Consumed in:
- UDP-L-rhamnose + Eupatolitin <=> UDP + H+ + 2-(3,4-dihydroxyphenyl)-5-hydroxy-6,7-dimethoxy-4-oxo-4H-chromen-3-yl 6-deoxy-beta-D-gulopyranoside (rxn47327)
- UDP-glucose + Eupatolitin <=> UDP + H+ + eupatolitin 3-O-glucoside (rxn47335)